Regulon: PdxR regulon
Organism: Lactobacillus brevis ATCC 367
Source: RegPrecise 3
Regulator type: Transcription factor
Size: 4 genes in 2 operons
Method: comparative genomics reconstruction; positions are relative to the first gene's start codon
Biological process: Pyridoxine biosynthesis
Effector: Pyridoxal-5-phosphate
Regulator family: GntR/MocR
Regulator locus tag: LVIS_2153
Regulog: PdxR - Lactobacillaceae

Regulated operons:
Operon pdxR
  Site: AATTGGCTT-(10)-CAGCCAATT at -66 (score 9.4)
  pdxR (LVIS_2153): Putative transcritional regulator of pyridoxine metabolism, GntR family
Operon pdxK2-pdxU2-COG4475
  Site: AATTGGCTG-(10)-AAGCCAATT at -83 (score 9.4)
  pdxK2 (LVIS_2152): Predicted pyridoxal kinase (EC 2.7.1.35), PF08543-family
  pdxU2 (LVIS_2151): Substrate-specific component PdxU2 of predicted pyridoxin-related ECF transporter
  COG4475 (LVIS_2150): Uncharacterized protein conserved in bacteria
